Poc1a (MGI:MGI:1917485)
GO-CAM causal activity model. Organism: Mus musculus.

Annotated activities:
- Poc1a has no recorded molecular function [no data found: GO_REF:0000015]
- Poc1a acts causally upstream of or within positive regulation of centrosome duplication [mutant phenotype: PMID 26496357]
- Poc1a acts causally upstream of or within spermatogenesis [mutant phenotype: PMID 26496357]
- Poc1a acts causally upstream of or within bone development [mutant phenotype: PMID 26496357]
- Poc1a acts causally upstream of or within mitotic spindle organization [mutant phenotype: PMID 26496357]
- Poc1a acts causally upstream of or within growth plate cartilage chondrocyte development [mutant phenotype: PMID 26496357]
- Poc1a acts causally upstream of or within non-motile cilium assembly (occurs in embryonic fibroblast) [mutant phenotype: PMID 26496357]
Other statements:
- Poc1a (located in centrosome (part of spermatid)) [direct assay: PMID 26496357]
- Poc1a (located in centrosome (part of spermatozoon)) [direct assay: PMID 26496357]
- Poc1a (located in cytoplasm (part of Sertoli cell)) [direct assay: PMID 26496357]
- Poc1a (located in cytoplasm (part of chondrocyte)) [direct assay: PMID 26496357]